Gluconeogenesis in Streptococcus mutans serotype c (strain ATCC 700610 / UA159)

Class: Carbohydrate biosynthesis

Member: Glucose-6-phosphate isomerase, gene pgi (SMU_307), UniProt Q9X670, EC 5.3.1.9
  alpha-D-glucose 6-phosphate = beta-D-fructose 6-phosphate [RHEA:11816]
  Location: Cytoplasm
  Evidence for the pathway: by sequence model
Member: Triosephosphate isomerase, gene tpiA (SMU_715), UniProt P72484, EC 5.3.1.1
  D-glyceraldehyde 3-phosphate = dihydroxyacetone phosphate [RHEA:18585]
  Location: Cytoplasm
  Evidence for the pathway: by sequence model
